Isohexadecanoyllysylphophatidylglycerol (cpd15790) in ModelSEED biochemistry

formula C44H88N2O11P, charge 1, mass 851.0

Formed in:
- ATP + L-Lysine + Diisohexadecanoylphosphatidylglycerol <=> PPi + AMP + Isohexadecanoyllysylphophatidylglycerol (rxn10333)
Consumed in:
- 0.01816 phosphatidylethanolamine ditetradecanoyl + 0.07327 phosphatidylethanolamine dihexadecanoyl + 0.02483 phosphatidylethanolamine dioctadecanoyl + 0.005699 Phosphatidylglycerol ditetradecanoyl + 0.02308 Phosphatidylglycerol dihexadecanoyl + 0.007846 Phosphatidylglycerol dioctadecanoyl + 0.05369 Diisoheptadecanoylphosphatidylethanolamine + 0.1262 Dianteisoheptadecanoylphosphatidylethanolamine + 0.008684 Diisotetradecanoylphosphatidylethanolamine + 0.1459 Diisopentadecanoylphosphatidylethanolamine + 0.2473 Dianteisopentadecanoylphosphatidylethanolamine + 0.0341 Diisohexadecanoylphosphatidylethanolamine + 0.008709 Triglucosyl-1,2 dipalmitoylglycerol + 0.002095 Triglucosyl-1,2 dimyristoylglycerol + 0.003029 Triglucosyl-1,2 distearoylglycerol + 0.006468 Triglucosyl-1,2 diisoheptadecanoylglycerol + 0.0152 Triglucosyl-1,2 dianteisoheptadecanoylglycerol + 0.001002 Triglucosyl-1,2 diisotetradecanoylglycerol + 0.0171 Triglucosyl-1,2 diisopentadecanoylglycerol + 0.02897 Triglucosyl-1,2 dianteisopentadecanoylglycerol + 0.004053 Triglucosyl-1,2 diisohexadecanoylglycerol + 0.01694 Diisoheptadecanoylphosphatidylglycerol + 0.03982 Dianteisoheptadecanoylphosphatidylglycerol + 0.002726 Diisotetradecanoylphosphatidylglycerol + 0.04589 Diisopentadecanoylphosphatidylglycerol + 0.07776 Dianteisopentadecanoylphosphatidylglycerol + 0.01074 Diisohexadecanoylphosphatidylglycerol + 0.01447 Diglucosyl-1,2 dipalmitoylglycerol + 0.003517 Diglucosyl-1,2 dimyristoylglycerol + 0.004989 Diglucosyl-1,2 distearoylglycerol + 0.0107 Diglucosyl-1,2 diisoheptadecanoylglycerol + 0.02515 Diglucosyl-1,2 dianteisoheptadecanoylglycerol + 0.001682 Diglucosyl-1,2 diisotetradecanoylglycerol + 0.02855 Diglucosyl-1,2 diisopentadecanoylglycerol + 0.04838 Diglucosyl-1,2 dianteisopentadecanoylglycerol + 0.006735 Diglucosyl-1,2 diisohexadecanoylglycerol + 0.01119 Monoglucosyl-1,2 dipalmitoylglycerol + 0.00276 Monoglucosyl-1,2 dimyristoylglycerol + 0.003807 Monoglucosyl-1,2 distearoylglycerol + 0.008216 Monoglucosyl-1,2 diisoheptadecanoylglycerol + 0.01931 Monoglucosyl-1,2 dianteisoheptadecanoylglycerol + 0.00132 Monoglucosyl-1,2 diisotetradecanoylglycerol + 0.02224 Monoglucosyl-1,2 diisopentadecanoylglycerol + 0.03768 Monoglucosyl-1,2 dianteisopentadecanoylglycerol + 0.005208 Monoglucosyl-1,2 diisohexadecanoylglycerol + 0.002845 Palmitoyllysylphophatidylglycerol + 0.0006934 Myristoyllysylphophatidylglycerol + 0.0009777 Stearoyllysylphophatidylglycerol + 0.0021 Isoheptadecanoyllysylphophatidylglycerol + 0.004935 Anteisoheptadecanoyllysylphophatidylglycerol + 0.0003316 Isotetradecanoyllysylphophatidylglycerol + 0.005621 Isopentadecanoyllysylphophatidylglycerol + 0.009523 Anteisopentadecanoyllysylphophatidylglycerol + 0.001324 Isohexadecanoyllysylphophatidylglycerol + 0.0005977 Palmitoylcardiolipin (B. subtilis) + 0.0001484 Myristoylcardiolipin (B. subtilis) + 0.0002022 Stearoylcardiolipin (B. subtilis) + 0.0004375 Isoheptadecanoylcardiolipin (B. subtilis) + 0.001028 Anteisoheptadecanoylcardiolipin (B. subtilis) + 0.001192 Isopentadecanoylcardiolipin (B. subtilis) + 0.002019 Anteisopentadecanoylcardiolipin (B. subtilis) + 0.0002781 Isohexadecanoylcardiolipin (B. subtilis) <=> Lipid composition of B. subtilis (rxn10201)
- 0.0115188 Phosphatidylglycerol ditetradecanoyl + 0.0466491 Phosphatidylglycerol dihexadecanoyl + 0.0158583 Phosphatidylglycerol dioctadecanoyl + 0.0176025 Triglucosyl-1,2 dipalmitoylglycerol + 0.00423439 Triglucosyl-1,2 dimyristoylglycerol + 0.00612218 Triglucosyl-1,2 distearoylglycerol + 0.0130731 Triglucosyl-1,2 diisoheptadecanoylglycerol + 0.0307221 Triglucosyl-1,2 dianteisoheptadecanoylglycerol + 0.00202523 Triglucosyl-1,2 diisotetradecanoylglycerol + 0.0345623 Triglucosyl-1,2 diisopentadecanoylglycerol + 0.0585539 Triglucosyl-1,2 dianteisopentadecanoylglycerol + 0.00819188 Triglucosyl-1,2 diisohexadecanoylglycerol + 0.0342389 Diisoheptadecanoylphosphatidylglycerol + 0.0804838 Dianteisoheptadecanoylphosphatidylglycerol + 0.00550976 Diisotetradecanoylphosphatidylglycerol + 0.0927524 Diisopentadecanoylphosphatidylglycerol + 0.157168 Dianteisopentadecanoylphosphatidylglycerol + 0.0217076 Diisohexadecanoylphosphatidylglycerol + 0.0292466 Diglucosyl-1,2 dipalmitoylglycerol + 0.00710852 Diglucosyl-1,2 dimyristoylglycerol + 0.0100837 Diglucosyl-1,2 distearoylglycerol + 0.0216267 Diglucosyl-1,2 diisoheptadecanoylglycerol + 0.0508329 Diglucosyl-1,2 dianteisoheptadecanoylglycerol + 0.00339964 Diglucosyl-1,2 diisotetradecanoylglycerol + 0.057705 Diglucosyl-1,2 diisopentadecanoylglycerol + 0.0977851 Diglucosyl-1,2 dianteisopentadecanoylglycerol + 0.0136127 Diglucosyl-1,2 diisohexadecanoylglycerol + 0.0226171 Monoglucosyl-1,2 dipalmitoylglycerol + 0.00557848 Monoglucosyl-1,2 dimyristoylglycerol + 0.00769467 Monoglucosyl-1,2 distearoylglycerol + 0.0166061 Monoglucosyl-1,2 diisoheptadecanoylglycerol + 0.0390292 Monoglucosyl-1,2 dianteisoheptadecanoylglycerol + 0.00266797 Monoglucosyl-1,2 diisotetradecanoylglycerol + 0.0449513 Monoglucosyl-1,2 diisopentadecanoylglycerol + 0.0761584 Monoglucosyl-1,2 dianteisopentadecanoylglycerol + 0.0105264 Monoglucosyl-1,2 diisohexadecanoylglycerol + 0.00575028 Palmitoyllysylphophatidylglycerol + 0.00140149 Myristoyllysylphophatidylglycerol + 0.00197612 Stearoyllysylphophatidylglycerol + 0.0042445 Isoheptadecanoyllysylphophatidylglycerol + 0.00997457 Anteisoheptadecanoyllysylphophatidylglycerol + 0.000670226 Isotetradecanoyllysylphophatidylglycerol + 0.0113611 Isopentadecanoyllysylphophatidylglycerol + 0.0192478 Anteisopentadecanoyllysylphophatidylglycerol + 0.00267606 Isohexadecanoyllysylphophatidylglycerol + 0.00120806 Palmitoylcardiolipin (B. subtilis) + 0.000299945 Myristoylcardiolipin (B. subtilis) + 0.000408685 Stearoylcardiolipin (B. subtilis) + 0.00088427 Isoheptadecanoylcardiolipin (B. subtilis) + 0.00207778 Anteisoheptadecanoylcardiolipin (B. subtilis) + 0.00240926 Isopentadecanoylcardiolipin (B. subtilis) + 0.00408078 Anteisopentadecanoylcardiolipin (B. subtilis) + 0.000562093 Isohexadecanoylcardiolipin (B. subtilis) <=> Lipid composition of B. subtilis (rxn13568)